Category: Dispanins
Organism: Homo sapiens
Source: HGNC, mainclass

Members (14):
- IFITM1, IFITM10, IFITM2, IFITM3, IFITM5, PMIS2, PRRT1, PRRT1B, PRRT2, SYNDIG1, SYNDIG1L, TMEM233, TMEM91, TRARG1